# conserved hypothetical protein (PA3287)

Organism: Pseudomonas aeruginosa PAO1
Location: Periplasmic
Specific function: protein binding

## Gene Ontology
Function: protein binding